(R)-pantothenate biosynthesis in Rhodospirillum centenum (strain ATCC 51521 / SW)

Class: Cofactor biosynthesis

Sub-pathway: (R)-pantoate from 3-methyl-2-oxobutanoate
Step 1 of 2: 3-methyl-2-oxobutanoate hydroxymethyltransferase, gene panB (RC1_3500), UniProt B6IX34, EC 2.1.2.11
  (6R)-5,10-methylene-5,6,7,8-tetrahydrofolate + 3-methyl-2-oxobutanoate + H2O = 2-dehydropantoate + (6S)-5,6,7,8-tetrahydrofolate [RHEA:11824]
  Cofactors: Mg(2+)
  Location: Cytoplasm
  Function: Catalyzes the reversible reaction in which hydroxymethyl group from 5,10-methylenetetrahydrofolate is transferred onto alpha-ketoisovalerate to form ketopantoate.
  Evidence for the pathway: by sequence model

Sub-pathway: beta-alanine from L-aspartate
Step 1 of 1: Aspartate 1-decarboxylase, gene panD (RC1_2273), UniProt B6IPF8, EC 4.1.1.11
  L-aspartate + H(+) = beta-alanine + CO2 [RHEA:19497]
  Cofactors: pyruvate
  Location: Cytoplasm
  Evidence for the pathway: by sequence model
